EC 1.14.17.1: dopamine beta-monooxygenase (BRENDA) (part 1 of 4)
Reaction: dopamine + ascorbate + O2 = noradrenaline + dehydroascorbate + H2O
Class: Oxidoreductases > Acting on paired donors, with incorporation or reduction of molecular oxygen > With reduced ascorbate as one donor, and incorporation of one atom of oxygen into the other donor
Synonyms: 3,4-dihydroxy-phenylethylamine, ascorbate: oxygen oxidoreductase (3-hydroxylating), 3,4-dihydroxyphenethylamine beta-oxidase, 3,4-dihydroxyphenylethylamine beta-hydoxylase, 4-(2-aminoethyl)pyrocatechol beta-oxidase, DbetaH, DbetaM, DBH, DBM, Dopa beta-hydroxylase, dopamine beta hydroxylase, dopamine beta-hydrolase, dopamine beta-hydroxylase, dopamine beta-mono-oxygenase, dopamine beta-monooxygenase, dopamine beta-oxidase, dopamine hydroxylase, dopamine(3,4-dihydroxyphenethylamine)beta-mono-oxygenase, dopamine-B-hydroxylase, dopamine-beta hydroxylase, dopamine-beta-hydroxylase, dopamine-beta-monooxygenase, EC 1.14.2.1, gDBH, LvDBH, MDBH, oxygenase, dopamine beta-mono-, pDbetaH, phenylamine beta-hydroxylase, plasma DbetaH activity, plasma dopamine beta-hydroxylase, plDbetaH, SDBH, TBetaM, tyramine beta-monooxygenase
BRENDA pathways: catecholamine biosynthesis
KEGG pathways: Tyrosine metabolism
MetaCyc pathways: catecholamine biosynthesis; octopamine biosynthesis

Protein:
- Bos taurus, Rattus norvegicus, Homo sapiens, Gallus gallus, Acipenser baerii baerii, Felis catus, Lithobates catesbeianus, Mus musculus, Drosophila melanogaster [Merkler 1995, Slater 1981, Okuno 1984, Tian 1994, Fong 1980, Colombo 1987, Frigon 1978, Long 1981, Aunis 1973, Hamos 1987, Levin 1960, Friedman 1965, Rosenberg 1980, May 1983, Blackburn 1984, Townes 1990, DeWolf 1989, DeWolf 1988, Kruse 1986, Sirimanne 1987, Bossard 1986, Colombo 1984a, Colombo 1984b, Klinman 1982, May 1996]
- further papers [Izumi 1975, Ljones 1976, Skotland 1979, Adrio 2002, Wimalasena 1996, Gibson 1993, Abudu 1998, Ishida 1996, Suzuki 1997, Caroldi 1994, De Paris 1995, Fortin 1993, Narita 1996, Reedy 1995, Feng 1995, Oyarce 2001, Mitrochkine 1998, Slama 2004, Terland 2003, Seike 2003, Hassan 2003, Evans 2003, Wimalasena 2004, Paclt 2004, Grabowska 2004]
- further papers [Garcia 2006, Abe 2005, Klinman 2006, Grabowska 2006, Ranson 2006, Mustapic 2007, Ando 2007, Kvetnansky 2008, Guindalini 2008, Hong 2008b, Cheng 2008, Nagatsu 2009, Parlato 2009, Hess 2008, Fan 2009, Kim 2011, Rahman 2012]
- African Americans, gene DBH; Homo sapiens [Tang 2007]
- Holtzman rats, postnatal day 24 male rats and day 26 male rats; Rattus norvegicus [Nelson 2009]
- Hsd:ICR (CD-1) outbred albino mice, postnatal day 27 male mice and day 28 male mice; Mus musculus [Nelson 2009]
- Sprague Dawley; Rattus norvegicus [Prohaska 2001]
- gene DBH; Homo sapiens, Coturnix japonica [Bhaduri 2008, Hong 2008a]
- A0A140GN70; Anser cygnoides domesticus [Xu 2016]
- A0A1I9LDK0; Penaeus vannamei [Cheng 2016, Cheng 2017]
- DBH (E9JGS5); Azumapecten farreri [Zhou 2011]
- DBH (P09172); Homo sapiens [Kapoor 2011, Kim 2014, Punchaichira 2017, Vendelboe 2016]
- Dbh (Q05754) (spontaneously hypertensive rat (SHR) and age-matched Wistar Kyoto rats (WKY/Izm)); Rattus norvegicus, Rattus norvegicus Wistar Kyoto [Kato 2017]
- Dbh (Q64237); Mus musculus [Kim 2014]

Reaction and mechanism:
- dopamine + 2 ascorbate + O2 = noradrenaline + 2 monodehydroascorbate + H2O (during the reaction, an O atom from molecular O2 is inserted at the beta-carbon in dopamine with retention of configuration, and the second O atom goes to water. The reaction also requires two electrons provided by two ascorbate molecules that are oxidized to semihydroascorbate); Homo sapiens [Vendelboe 2016]
- dopamine + 2 ascorbate + O2 = noradrenaline + 2 monodehydroascorbate + H2O (mechanism); Bos taurus [Friedman 1965, Townes 1990, DeWolf 1989, Bossard 1986, Klinman 1982, Wimalasena 1996]
- dopamine + 2 ascorbate + O2 = noradrenaline + 2 monodehydroascorbate + H2O (new mechanism of enzyme); Bos taurus [Tian 1994]
- dopamine + 2 ascorbate + O2 = noradrenaline + 2 monodehydroascorbate + H2O (ping pong mechanism); Bos taurus [Aunis 1973]
- dopamine + 2 ascorbate + O2 = noradrenaline + 2 monodehydroascorbate + H2O (stoichiometry); Bos taurus [Levin 1960, Klinman 1982]
- dopamine + 2 ascorbate + O2 = noradrenaline + 2 monodehydroascorbate + H2O (uni-uni bi-uni ping pong mechanism); Gallus gallus [Long 1981]

Natural substrates and products:
- a significantly lower plasma DBH activity is found in combat veterans with posttraumatic stress disorder carrying the CC genotype as compared to veterans without posttraumatic stress disorder carrying the corresponding genotype, dependent on the genotype the regulation of DBH expression is different in response to trauma, overview; Homo sapiens [Mustapic 2007]
- the plasma dopamine beta-hydroxylase activity is correlated with polymorphisms in the DBH gene in Eastern Indian population, overview; Homo sapiens [Bhaduri 2008]
- the zinc finger transcription factor GATA-3 regulates the transcriptional activity of dopamine beta-hydroxylase, protein-protein interaction analyses both in vitro and in vivo, overview; Homo sapiens, Coturnix japonica [Hong 2008a]
- 3,4-dihydroxyphenethylamine + ascorbate + O2 -> noradrenaline + dehydroascorbate + H2O; Bos taurus, Homo sapiens [Slater 1981, Colombo 1987, DeWolf 1988, Klinman 2006]
- 3,4-dihydroxyphenethylamine + ascorbate + O2 -> noradrenaline + dehydroascorbate + H2O (enzyme plays a key role in the biosynthetic interconversion of neurotransmitters); Bos taurus [May 1983, DeWolf 1989, Klinman 1982, May 1996, Narita 1996]
- dopamine + ascorbate + O2 -> noradrenaline + dehydroascorbate + H2O; Homo sapiens, Anser cygnoides domesticus, Mus musculus, Penaeus vannamei [Kapoor 2011, Xu 2016, Kim 2014, Cheng 2016, Cheng 2017, Punchaichira 2017, Vendelboe 2016]
- dopamine + ascorbate + O2 -> norepinephrine + dehydroascorbate + H2O; Rattus norvegicus [Rahman 2012]

Substrates and products:
- a noradrenalin-synthesizing enzyme from dopamine; Lithobates catesbeianus [Ando 2007]
- enzyme with very broad substrate specificity; Bos taurus [Klinman 1982]
- evidence that dioxygen and substrate activation are tightly coupled in dopamine beta-monooxygenase; Bos taurus [Evans 2003]
- the zinc finger transcription factor GATA-3 positively regulates the transcriptional activity of dopamine beta-hydroxylase, protein-protein interaction analyses both in vitro and in vivo, interaction between the two transcription factors GATA-3 and Sp1, overview; Coturnix japonica [Hong 2008a]
- the zinc finger transcription factor GATA-3 positively regulates the transcriptional activity of dopamine beta-hydroxylase, protein-protein interaction analyses both in vitro and in vivo, overview; Homo sapiens [Hong 2008a]
- 1-(4-hydroxybenzyl)imidazole + ascorbate + O2 -> 4-hydroxybenzaldehyde + dehydroascorbate + H2O + ?; Bos taurus [Sirimanne 1987]
- 1-(4-hydroxybenzyl)imidazole + ascorbate + O2 -> ?; Bos taurus [Sirimanne 1987]
- 1-phenyl-1-aminomethylethene + ascorbate + O2 -> 2,3-dihydroxy-2-phenylpropylamine + dehydroascorbate + H2O + ? (ascorbate and ferrocyanide can function as a electron donors); Bos taurus [May 1983]
- 1-phenylethylamine + ascorbate + O2 -> ?; Bos taurus [May 1983]
- 2-(4-hydroxyphenyl)prop-2-enylamine + ascorbate + O2 -> ?; Bos taurus [Sirimanne 1987]
- 2-aminoindane + ascorbate + O2 -> trans-(1S,2S)-2-amino-1-indanol + H2O (Stereochemistry is in contrast to the stereochemical course of pro-R hydroxylation of the DBH/phenethylamine reaction. Studies with stereospecifically deuterium labelled substrate show that the production of (1S)-aminoindanol ir the result of sterospecific pro-S hydrogen abstraction followed by the oxygen binding with overall retention of configuration); Bos taurus [Mitrochkine 1998]
- 2-bromo-3-(p-hydroxyphenyl)-1-propene + ascorbate + O2 -> 2-bromo-3-hydroxy-3-(p-hydroxyphenyl)-1-propene + H2O; Bos taurus [Colombo 1984b]
- 2-chlorophenethylamine + ascorbate + O2 -> 2-amino-1-chloro-1-phenylethanol + dehydroascorbate + H2O; Bos taurus [Klinman 1982]
- 2-hydroxyphenethylamine + ascorbate + O2 -> 2-amino-1-phenylethane-1,1-diol + dehydroascorbate + H2O; Bos taurus [Klinman 1982]
- 2-phenylethylamine + ascorbate + O2 -> ?; Bos taurus [May 1983]
- 2-phenylprop-2-enylamine + ascorbate + O2 -> ?; Bos taurus [Sirimanne 1987]
- 3,4-dihydroxyphenethylamine + ascorbate + O2 -> noradrenaline + dehydroascorbate + H2O; Bos taurus, Rattus norvegicus, Homo sapiens [Merkler 1995, Fong 1980, Aunis 1973, Skotland 1979, Caroldi 1994, De Paris 1995, Narita 1996]
- 3,4-dihydroxyphenethylamine + ascorbate + O2 -> noradrenaline + dehydroascorbate + H2O (3,4-dihydroxyphenethylamine is identical with 4-(2-aminoethyl)-1,2-benzendiol i.e. dopamine, ferricyanide can replace ascorbate; product: norepinephrine); Gallus gallus [Long 1981]
- 3,4-dihydroxyphenethylamine + ascorbate + O2 -> noradrenaline + dehydroascorbate + H2O (D-xyloascorbic acid, L-araboascorbic acid or D-araboascorbic acid can replace L-xyloascorbic acid); Bos taurus [Suzuki 1997]
- 3,4-dihydroxyphenethylamine + ascorbate + O2 -> noradrenaline + dehydroascorbate + H2O (N,N-dimethyl-1,4-phenylenediamine and ascorbic acid derivates are efficient reductants for the enzyme; product: norepinephrine); Bos taurus [Wimalasena 1996]
- 3,4-dihydroxyphenethylamine + ascorbate + O2 -> noradrenaline + dehydroascorbate + H2O (ferrocyanide can function as a electron donor; product: norepinephrine); Bos taurus [Rosenberg 1980]
- 3,4-dihydroxyphenethylamine + ascorbate + O2 -> noradrenaline + dehydroascorbate + H2O (product: norepinephrine); Bos taurus, Rattus norvegicus, Homo sapiens [Slater 1981, Okuno 1984, Tian 1994, Colombo 1987, Frigon 1978, Hamos 1987, Levin 1960, Friedman 1965, May 1983, Blackburn 1984, Townes 1990, DeWolf 1989, DeWolf 1988, Kruse 1986, Sirimanne 1987, Bossard 1986, Colombo 1984a, Colombo 1984b, Klinman 1982, May 1996, Gibson 1993, Ishida 1996, Fortin 1993, Prohaska 2001]
- 3-phenylpropylamine + ascorbate + O2 -> ?; Bos taurus [May 1983, Sirimanne 1987]
- 4-hydroxy-alpha-methylstyrene + ascorbate + O2 -> ?; Bos taurus [Sirimanne 1987]
- 4-hydroxybenzyl cyanide + ascorbate + O2 -> 4-hydroxymandelonitrile + dehydroascorbate + H2O (and benzyl cyanide analogs); Bos taurus [Colombo 1984a]
- 4-hydroxyphenyl-2-aminoethyl sulfide + ascorbate + O2 -> 4-hydroxyphenyl-2-aminoethyl sulfoxide + dehydroascorbate + H2O; Bos taurus [May 1996]
- 4-hydroxyphenyl-2-aminopropyl selenide + ascorbate + O2 -> 4-hydroxyphenyl-2-aminopropyl selenoxide + dehydroascorbate + H2O; Bos taurus [May 1996]
- beta,beta-dideuterated tyramine + ascorbate + O2 -> octopamine + dehydroascorbate + H2O; Drosophila melanogaster [Hess 2008]
- dopamine + ascorbate + O2 -> noradrenaline + dehydroascorbate + H2O; Bos taurus, Rattus norvegicus [Evans 2003, Grabowska 2004]
- dopamine + D-araboascorbic acid + O2 <=> ?; Bos taurus [Suzuki 1997]
- dopamine + D-xyloascorbic acid + O2 <=> ?; Bos taurus [Suzuki 1997]
- dopamine + L-araboascorbic acid + O2 <=> ?; Bos taurus [Suzuki 1997]
- N-phenylethylenediamine + ascorbate + O2 -> ?; Bos taurus [May 1983, Sirimanne 1987]
- octopamine + ascorbate + O2 -> ?; Bos taurus [May 1983, Klinman 1982]
- phenyl 2-aminoethyl sulfide + ascorbate + O2 -> phenyl-2-aminoethyl sulfoxide + dehydroascorbate + H2O; Bos taurus [May 1983, Sirimanne 1987]
- phenyl 2-aminoethyl sulfide + ascorbate + O2 -> phenyl-2-aminoethyl sulfoxide + dehydroascorbate + H2O (and derivates); Bos taurus [May 1996]
- phenylacetaldehyde + ascorbate + O2 -> ?; Bos taurus [Bossard 1986]
- phenylaminoethyl sulfide + ascorbate + O2 -> ?; Bos taurus [May 1983, Sirimanne 1987]
- phenylethylamine + ascorbate + O2 -> ? + dehydroascorbate + H2O; Bos taurus [Evans 2003]
- tyramine + ascorbate + ferrocyanide -> octopamine + dehydroascorbate + ?; Bos taurus [Terland 2003]
- tyramine + ascorbate + N,N,N',N'-tetramethyl-p-phenylenediamine -> octopamine + dehydroascorbate + ?; Bos taurus [Terland 2003]
- tyramine + ascorbate + N,N-dimethyl-p-phenylenediamine -> octopamine + dehydroascorbate + ?; Bos taurus [Terland 2003]
- tyramine + ascorbate + O2 -> octopamine + dehydroascorbate + H2O; Bos taurus, Homo sapiens, Rattus norvegicus, Mus musculus, Drosophila melanogaster [Merkler 1995, Frigon 1978, Friedman 1965, Rosenberg 1980, Blackburn 1984, Townes 1990, Sirimanne 1987, Colombo 1984a, May 1996, Wimalasena 1996, Abudu 1998, Ishida 1996, Caroldi 1994, De Paris 1995, Fortin 1993, Narita 1996, Slama 2004, Seike 2003, Evans 2003, Nelson 2009, Nagatsu 2009, Hess 2008, Rahman 2012]
- tyramine + ascorbate + O2 <=> octopamine + dehydroascorbate + H2O; Felis catus [Fortin 1993]
- tyramine + N-(4-chlorophenyl)-N'-hydroxyguanidine + O2 -> octopamine + 1-(4-chlorophenyl)urea + (4-chlorophenyl)cyanamide + 1-oxo-2-(4-chlorophenyl)guanidine + H2O; Bos taurus [Slama 2004]
- tyramine + N-(4-isopropylphenyl)-N'-hydroxyguanidine + O2 -> octopamine + 1-(4-isopropylphenyl)urea + (4-isopropylphenyl)cyanamide + 1-oxo-2-(4-isopropylphenyl)guanidine + H2O (33% of the activity with N-(4-methoxyphenyl)-N-hydroxyguanidine); Bos taurus [Slama 2004]
- tyramine + N-(4-methoxyphenyl)-N'-hydroxyguanidine + O2 -> octopamine + 1-(4-methoxyphenyl)urea + (4-methoxyphenyl)cyanamide + 1-oxo-2-(4-methoxyphenyl)guanidine + H2O; Bos taurus [Slama 2004]
- tyramine + N-(4-methylphenyl)-N'-hydroxyguanidine + O2 -> octopamine + 1-(4-methylphenyl)urea + (4-methylphenyl)cyanamide + 1-oxo-2-(4-methylphenyl)guanidine + H2O (116% of the activity with N-(4-methoxyphenyl)-N-hydroxyguanidine); Bos taurus [Slama 2004]
- tyramine + N-(4-trifluoromethylphenyl)-N'-hydroxyguanidine + O2 -> octopamine + 1-(4-trifluoromethylphenyl)urea + (4-trifluoromethylphenyl)cyanamide + 1-oxo-2-(4-trifluoromethylphenyl)guanidine + H2O (16% of the activity with N-(4-methoxyphenyl)-N-hydroxyguanidine); Bos taurus [Slama 2004]

References:
[Merkler 1995] Merkler, D.J.; Kulathila, R.; Francisco, W.A.; Ash, D.E.; Bell, J. The irreversible inactivation of two copper-dependent monooxygenases by sulfite: peptidylglycine alpha-amidating enzyme and dopamine beta-monooxygenase (1995), FEBS Lett., 366, 165-169.
[Slater 1981] Slater, E.P.; Zaremba, S.; Hogue-Angeletti, R.A. Purification of membrane-bound dopamine beta-monooxygenase from chromaffin granules: relation to soluble dopamine beta-monooxygenase (1981), Arch. Biochem. Biophys., 211, 288-296.
[Okuno 1984] Okuno, S.; Fujisawa, H. Purification and characterization of rat dopamine beta-monooxygenase and monoclonal antibodies to the enzyme (1984), Biochim. Biophys. Acta, 799, 260-269.
[Tian 1994] Tian, G.; Berry, J.A.; Klinman, J.P. Oxygen-18 kinetic isotope effects in the dopamine beta-monooxygenase reaction: Evidence for a new chemical mechanism in non-heme, metallomonooxygenase (1994), Biochemistry, 33, 226-234.
[Fong 1980] Fong, J.C.; Shenkman, L.; Goldstein, M. Purification and characterization of rat pheochromocytoma dopamine beta-hydroxylase (1980), J. Neurochem., 34, 346-350.
[Colombo 1987] Colombo, G.; Papadopoulos, N.J.; Ash, D.E.; Villafranca, J.J. Characterization of highly purified dopamine beta-hydroxylase (1987), Arch. Biochem. Biophys., 252, 71-80.
[Frigon 1978] Frigon, R.P.; Stone, R.A. Human plasma dopamine beta-hydroxylase. Purification and properties (1978), J. Biol. Chem., 253, 6780-6786.
[Long 1981] Long, R.A.; Weppelman, R.M.; Taylor, J.E.; Tolman, R.L.; Olson, G. Purification and characterization of avian dopamine beta-hydroxylase (1981), Biochemistry, 20, 7423-7431.
[Aunis 1973] Aunis, D.; Miras-Portugal, M.T.; Mandel, P. Bovine adrenal medullary dopamine beta-hydroxylase: purification by affinity chromatography, kinetic studies and presence of essential histidyl residues (1973), Biochim. Biophys. Acta, 327, 313-327.
[Hamos 1987] Hamos, J.; Desai, P.R.; Villafranca, J.J. Characterization and kinetic studies of deglycosylated dopamine beta-hydroxylase (1987), FASEB J., 1, 143-148.
[Levin 1960] Levin, E.Y.; Levenberg, B.; Kaufman, S. The enzymatic conversion of 3,4-dihydroxyphenylethylamine to norepinephrine (1960), J. Biol. Chem., 235, 2080-2086.
[Friedman 1965] Friedman, S.; Kaufman, S. 3,4-dihydroxyphenylethylamine beta-hydroxylase. Physical properties, copper content, and role of copper in the catalytic acttivity (1965), J. Biol. Chem., 240, 4763-4773.
[Rosenberg 1980] Rosenberg, R.C.; Gimble, J.M.; Lovenberg, W. Inhibition of dopamine-beta-hydroxylase by alternative electron donors (1980), Biochim. Biophys. Acta, 613, 62-72.
[May 1983] May, S.W.; Mueller, P.W.; Padgette, S.R.; Herman, H.H.; Phillips, R.S. Dopamine-beta-hydroxylase: suicide inhibition by the novel olefinic substrate, 1-phenyl-1-aminomethylethene (1983), Biochem. Biophys. Res. Commun., 110, 161-168.
[Blackburn 1984] Blackburn, N.J.; Collison, D.; Sutton, J.; Mabbs, F.E. Kinetic and E.P.R. studies of cyanide and azide binding to the copper sites of dopamine (3,4-dihydroxyphenethylamine) beta-mono-oxygenase (1984), Biochem. J., 220, 447-454.
[Townes 1990] Townes, S.; Titone, C.; Rosenberg, R.C. Inhibition of dopamine beta-hydroxylase by bidentate chelating agents (1990), Biochim. Biophys. Acta, 1037, 240-247.
[DeWolf 1989] DeWolf, W.E.; Chambers, P.A.; Southan, C.; Saunders, D.; Kruse, L.I. Inactivation of dopamine beta-hydroxylase by beta-ethynyltyramine: kinetic characterization and covalent modification of an active site peptide (1989), Biochemistry, 28, 3833-3842.
[DeWolf 1988] DeWolf, W.E.; Carr, S.A.; Varrichio, A.; Goodhart, P.J.; Mentzer, M.A.; Roberts, G.D.; Southan, C.; Dolle, R.E.; Kruse, L.I. Inactivation of dopamine beta-hydroxylase by p-cresol: isolation and characterization of covalently modified active site peptides (1988), Biochemistry, 27, 9093-9101.
[Kruse 1986] Kruse, L.I.; DeWolf, W.E.; Chambers, P.A.; Goodhart, P.J. Design and kinetic characterization of multisubstrate inhibitors of dopamine beta-hydroxylase (1986), Biochemistry, 25, 7271-7278.
[Sirimanne 1987] Sirimanne, S.R.; Herman, H.H.; May, S.W. Interaction of dopamine beta-mono-oxygenase with substituted imidazoles and pyrazoles. Catalysis and inhibition (1987), Biochem. J., 242, 227-233.
[Bossard 1986] Bossard, M.J.; Klinman, J.P. Mechanism-based inhibition of dopamine beta-monooxygenase by aldehydes and amides (1986), J. Biol. Chem., 261, 16421-16427.
[Colombo 1984a] Colombo, G.; Rajashekhar, B.; Giedroc, D.P.; Villafranca, J.J. Alternate substrates of dopamine beta-hydroxylase. I. Kinetic investigations of benzyl cyanides as substrates and inhibitors (1984), J. Biol. Chem., 259, 1593-1600.
[Colombo 1984b] Colombo, G.; Rajashekhar, B.; Giedroc, D.P.; Villafranca, J.J. Mechanism-based inhibitors of dopamine beta-hydroxylase: inhibition by 2-bromo-3-(p-hydroxyphenyl)-1-propene (1984), Biochemistry, 23, 3590-3598.
[Klinman 1982] Klinman, J.P.; Krueger, M. Dopamine beta-hydroxylase: activity and inhibition in the presence of beta-substituted phenethylamines (1982), Biochemistry, 21, 67-75.
[May 1996] May, S.W.; Young, F.K.; Powers, J.L.; Gill-Woznichak, M.M. Mechanism-based inactivation of dopamine beta-monooxygenase in adrenal chromaffin cells (1996), Biochem. Biophys. Res. Commun., 228, 278-284.
[Izumi 1975] Izumi, H.; Hayakari, M.; Kondo, Y.; Takemoto, T. Inhibition of dopamine beta-monooxygenase by histidine (1975), Hoppe-Seyler's Z. Physiol. Chem., 356, 1831-1833.
[Ljones 1976] Ljones, T.; Skotland, T.; Flatmark, T. Purification and characterization of dopamine beta-hydroxylase from bovine adrenal medulla (1976), Eur. J. Biochem., 61, 525-533.
[Skotland 1979] Skotland, T.; Ljones, T. The enzyme-bound copper of dopamine beta-monooxygenase. Reaction with copper chelators, preparation of the apoprotein, and kinetics of the reconstitution by added copper (1979), Eur. J. Biochem., 94, 145-151.
[Adrio 2002] Adrio, F.; Anadon, R.; Rodriguez-Moldes, I. Distribution of tyrosine hydroxylase (TH) and dopamine beta-hydroxylase (DBH) immunoreactivity in the central nervous system of two chondrostean fishes (Acipenser baeri and Huso huso) (2002), J. Comp. Neurol., 448, 280-297.
[Wimalasena 1996] Wimalasena, K.; Dharmasena, S.; Wimalasena, D.S.; Hughbanks-Wheaton, D.K. Reduction of dopamine beta-monooxygenase. A unified model for apparent negative cooperativity and fumarate activation (1996), J. Biol. Chem., 271, 26032-26043.
[Gibson 1993] Gibson, K.R.; Vanek, P.G.; Kaloss, W.D.; Collier, G.B.; Connaughton, J.F.; Angelichio, M.; Livi, G.P.; Fleming, P.J. Expression of dopamine beta-hydroxylase in Drosophila Schneider 2 cells. Evidence for a mechanism of membrane binding other than uncleaved signal peptide (1993), J. Biol. Chem., 268, 9490-9495.
[Abudu 1998] Abudu, N.; Banjaw, M.Y.; Ljones, T. Kinetic studies on the activation of dopamine beta-monooxygenase by copper and vanadium ions (1998), Eur. J. Biochem., 257, 622-629.
[Ishida 1996] Ishida, T.; Narita, M.; Nozaki, M.; Horiike, K. Selective cleavage and modification of the intersubunit disulfide bonds of bovine dopamine beta-monooxygenase: conversion of tetramer to active dimer (1996), J. Biochem., 120, 346-352.
[Suzuki 1997] Suzuki, E.; Kurata, T.; Shiabata, M.; Mori, M.; Arakawa, N. Activities of D- and L-xyloascorbic acid and D- and L-araboascorbic acid as a cofactor for dopamine b-hydroxylase reaction (1997), J. Nutr. Sci. Vitaminol., 43, 491-496.
[Caroldi 1994] Caroldi, S.; De Paris, P.; Zotti, S.; Zanella, I.; Brugnone, F. Effects of disulfiram on serum dopamine-beta-hydroxylase and blood carbon disulphide concentrations in alcoholics (1994), J. Appl. Toxicol., 14, 77-80.
[De Paris 1995] De Paris, P.; Caroldi, S. In vitro effect of dithiocarbamate pesticides and of CaNa2EDTA on human serum dopamine-beta-hydroxylase (1995), Biomed. Environ. Sci., 8, 114-121.
[Fortin 1993] Fortin, D.; Coulon, J.F.; Roberge, A.G. Comparative study of biochemical parameters and kinetic properties of dopamine-beta-hydroxylase activity from cat and rat adrenals (1993), Comp. Biochem. Physiol. B, 104, 567-575.
[Narita 1996] Narita, M.; Ishida, T.; Tomoyoshi, T.; Nozaki, M.; Horiike, K. A natural variant of bovine dopamine beta-monooxygenase with phenylalanine as residue 208: purification and characterization of the variant homo- and heterotetramers of (F208)4 and (F208)2(L208)2 (1996), FEBS Lett., 396, 208-212.
[Reedy 1995] Reedy, B.J.; Murthy, N.N.; Karlin, K.D.; Blackburn, N.J. Isocyanides as ligand-directed indicators of Cu(I) coordination in copper proteins. Probing the inequivalence of the Cu(I) centers in reduced dopamine-beta-monooxygenase (1995), J. Am. Chem. Soc., 117, 9826-9831.
[Prohaska 2001] Prohaska, J.R.; Brokate, B. Dietary copper deficiency alters protein levels of rat dopamine beta-monooxygenase and tyrosine monooxygenase (2001), Exp. Biol. Med., 226, 199-207.
[Feng 1995] Feng, Z.; Sabban, E.L. Regulation of the translation and processing of rat dopamine beta-hydroxylase by metal ions in a cell free system (1995), Biochem. Mol. Biol. Int., 36, 339-345.
[Oyarce 2001] Oyarce, A.M.; Steveson, T.C.; Jin, L.; Eipper, B.A. Dopamine beta-monooxygenase signal/anchor sequence alters trafficking of peptidylglycine alpha-hydroxylating monooxygenase (2001), J. Biol. Chem., 276, 33265-33272.
[Mitrochkine 1998] Mitrochkine, A.A.; Eydoux, E.; Gil, G.; Reglier, M. Aminoindanes in oxygen atom transfer reactions, 1: Enzymatic hydroxylation by dopamine beta-hydroxylase (1998), Eur. J. Org. Chem., 1998, 1171-1176.
[Slama 2004] Slama, P.; Boucher, J.L.; Reglier, M. Aromatic N-hydroxyguanidines as new reduction cosubstrates for dopamine beta-hydroxylase (2004), Biochem. Biophys. Res. Commun., 316, 1081-1087.
[Terland 2003] Terland, O.; Flatmark, T. Anion- and pH-dependent activation of the soluble form of dopamine beta-hydroxylase (2003), Biochem. J., 369, 675-679.
[Seike 2003] Seike, Y.; Takeuchi, F.; Tsubaki, M. Reversely-oriented cytochrome b561 in reconstituted vesicles catalyzes transmembrane electron transfer and supports extravesicular dopamine beta-hydroxylase activity (2003), J. Biochem., 134, 859-867.
[Hassan 2003] Hassan, S.; Duong, B.; Kim, K.S.; Miles, M.F. Pharmacogenomic analysis of mechanisms mediating ethanol regulation of dopamine beta-hydroxylase (2003), J. Biol. Chem., 278, 38860-38869.
[Evans 2003] Evans, J.P.; Ahn, K.; Klinman, J.P. Evidence that dioxygen and substrate activation are tightly coupled in dopamine beta-monooxygenase: Implications for the reactive oxygen species (2003), J. Biol. Chem., 278, 49691-49698.
[Wimalasena 2004] Wimalasena, D.S.; Wimalasena, K. Kinetic evidence for channeling of dopamine between monoamine transporter and membranous dopamine-beta-monooxygenase in chromaffin granule ghosts (2004), J. Biol. Chem., 279, 15298-15304.
[Paclt 2004] Paclt, I.; Koudelova, J. Changes of dopamine-beta-hydroxylase activity during ontogenesis in healthy subjects and in an experimental model (rats) (2004), Physiol. Res., 53, 661-667.
[Grabowska 2004] Grabowska, M.; Schlegel-Zawadzka, M.; Papp, M.; Nowak, G. Effect of imipramine treatment on plasma dopamine beta-hydroxylase activity in chronic mild stress in rats (2004), Pol. J. Pharmacol., 56, 825-829.
[Garcia 2006] Garcia, G.B.; Konjuh, C.; Duffard, R.O.; Evangelista de Duffard, A.M. Dopamine-beta-hydroxylase immunohistochemical study in the locus coeruleus of neonate rats exposed to 2,4-dichlorophenoxyacetic acid through mothers milk (2006), Drug Chem. Toxicol., 29, 435-442.
[Abe 2005] Abe, M.; Wu, Z.; Yamamoto, M.; Jin, J.J.; Tabara, Y.; Mogi, M.; Kohara, K.; Miki, T.; Nakura, J. Association of dopamine beta-hydroxylase polymorphism with hypertension through interaction with fasting plasma glucose in Japanese (2005), Hypertens. Res., 28, 215-221.
[Klinman 2006] Klinman, J.P. The copper-enzyme family of dopamine b-monooxygenase and peptidylglycine a-hydroxylating monooxygenase: Resolving the chemical pathway for substrate hydroxylation (2006), J. Biol. Chem., 281, 3013-3016.
[Grabowska 2006] Grabowska, M.; Przyslawski, J.; Boleslawska, I.; Schlegel-Zawadzka, M. Status of serum copper and dopamine beta-hydroxylase (DBH) activity in healthy population (2006), Metal Ions in Biology and Medicine, 9, 525-529.
[Ranson 2006] Ranson, R.N.; Santer, R.M.; Watson, A.H. The relationship between serotonin, dopamine beta hydroxylase and GABA immunoreactive inputs and spinal preganglionic neurones projecting to the major pelvic ganglion of Wistar rats (2006), Neuroscience, 141, 1935-1949.
[Mustapic 2007] Mustapic, M.; Pivac, N.; Kozaric-Kovacic, D.; Dezeljin, M.; Cubells, J.F.; Mueck-Seler, D. Dopamine beta-hydroxylase (DBH) activity and -1021C/T polymorphism of DBH gene in combat-related post-traumatic stress disorder (2007), Am. J. Med. Genet. B Neuropsychiatr. Genet., 144B, 1087-1089.
[Bhaduri 2008] Bhaduri, N.; Mukhopadhyay, K. Correlation of plasma dopamine beta-hydroxylase activity with polymorphisms in DBH gene: a study on Eastern Indian population (2008), Cell. Mol. Neurobiol., 28, 343-350.
[Ando 2007] Ando, H.; Tomida, M.; Inoue, K.; Asanuma, N. Dopamine beta-hydroxylase like immunoreactive cells in the frog taste disc (2007), Chem. Senses, 32, 825-832.
[Tang 2007] Tang, Y.L.; Epstein, M.P.; Anderson, G.M.; Zabetian, C.P.; Cubells, J.F. Genotypic and haplotypic associations of the DBH gene with plasma dopamine beta-hydroxylase activity in African Americans (2007), Eur. J. Hum. Genet., 15, 878-883.
[Hong 2008a] Hong, S.J.; Choi, H.J.; Hong, S.; Huh, Y.; Chae, H.; Kim, K.S. Transcription factor GATA-3 regulates the transcriptional activity of dopamine beta-hydroxylase by interacting with Sp1 and AP4 (2008), Neurochem. Res., 33, 1821-1831.
[Kvetnansky 2008] Kvetnansky, R.; Krizanova, O.; Tillinger, A.; Sabban, E.L.; Thomas, S.A.; Kubovcakova, L. Regulation of gene expression of catecholamine biosynthetic enzymes in dopamine-beta-hydroxylase- and CRH-knockout mice exposed to stress (2008), Ann. N. Y. Acad. Sci., 1148, 257-268.
[Guindalini 2008] Guindalini, C.; Laranjeira, R.; Collier, D.; Messas, G.; Vallada, H.; Breen, G. Dopamine-beta hydroxylase polymorphism and cocaine addiction (2008), Behav. Brain Funct., 4, 1-4.
[Hong 2008b] Hong, S.J.; Chae, H.; Lardaro, T.; Hong, S.; Kim, K.S. Trim11 increases expression of dopamine beta-hydroxylase gene by interacting with Phox2b (2008), Biochem. Biophys. Res. Commun., 368, 650-655.
[Nelson 2009] Nelson, K.T.; Prohaska, J.R. Copper deficiency in rodents alters dopamine beta-mono-oxygenase activity, mRNA and protein level (2009), Br. J. Nutr., 102, 18-28.
[Cheng 2008] Cheng, S.Y.; Serova, L.I.; Glazkova, D.; Sabban, E.L. Regulation of rat dopamine beta-hydroxylase gene transcription by early growth response gene 1 (Egr1) (2008), Brain Res., 1193, 1-11.
[Nagatsu 2009] Nagatsu, T. Simple photometric assay of dopamine-beta-hydroxylase activity in human blood: Useful in clinical chemistry (2009), Clin. Chem., 55, 193-194.
[Parlato 2009] Parlato, R.; Otto, C.; Tuckermann, J.; Stotz, S.; Kaden, S.; Groene, H.J.; Unsicker, K.; Schuetz, G. Conditional inactivation of glucocorticoid receptor gene in dopamine-beta-hydroxylase cells impairs chromaffin cell survival (2009), Endocrinology, 150, 1775-1781.
[Hess 2008] Hess, C.; McGuirl, M.; Klinman, J. Mechanism of the insect enzyme, tyramine beta-monooxygenase, reveals differences from the mammalian enzyme, dopamine beta-monooxygenase (2008), J. Biol. Chem., 283, 3042-3049.
[Fan 2009] Fan, Y.; Huang, J.; Kieran, N.; Zhu, M.Y. Effects of transcription factors Phox2 on expression of norepinephrine transporter and dopamine beta-hydroxylase in SK-N-BE(2)C cells (2009), J. Neurochem., 110, 1502-1513.
[Zhou 2011] Zhou, Z.; Wang, L.; Yang, J.; Zhang, H.; Kong, P.; Wang, M.; Qiu, L.; Song, L. A dopamine beta hydroxylase from Chlamys farreri and its induced mRNA expression in the haemocytes after LPS stimulation (2011), Fish Shellfish Immunol., 30, 154-162.
[Kim 2011] Kim, C.H.; Leung, A.; Huh, Y.H.; Yang, E.; Kim, D.J.; Leblanc, P.; Ryu, H.; Kim, K.; Kim, D.W.; Garland, E.M.; Raj, S.R.; Biaggioni, I.; Robertson, D.; Kim, K.S. Norepinephrine deficiency is caused by combined abnormal mRNA processing and defective protein trafficking of dopamine beta-hydroxylase (2011), J. Biol. Chem., 286, 9196-9204.
[Rahman 2012] Rahman, M.K.; Choudhary, M.I.; Islam, M.R.; Hafizur, R.M. Developmental changes of catecholamine-mediating enzyme - dopamine-beta-hydroxylase and its cofactors in central and peripheral tissues and serum of long-evans rats (2012), Int. J. Biomed. Sci., 8, 194-203.
[Kapoor 2011] Kapoor, A.; Shandilya, M.; Kundu, S. Structural insight of dopamine beta-hydroxylase, a drug target for complex traits, and functional significance of exonic single nucleotide polymorphisms (2011), PLoS ONE, 6, e26509.
[Kato 2017] Kato, K.; Fushuku, S.; Yamamoto, Y. Age-related changes in immunoreactivity for dopamine beta-hydroxylase in carotid body glomus cells in spontaneously hypertensive rats (2017), Auton. Neurosci., 205, 50-56 .
[Xu 2016] Xu, Q.; Song, Y.; Liu, R.; Chen, Y.; Zhang, Y.; Li, Y.; Zhao, W.; Chang, G.; Chen, G. The dopamine beta-hydroxylase gene in Chinese goose (Anas cygnoides) cloning, characterization, and expression during the reproductive cycle (2016), BMC Genet., 17, 48 .
[Kim 2014] Kim, S.; Park, J.; Moon, J.; Choi, H. Alpha-synuclein interferes with cAMP/PKA-dependent upregulation of dopamine beta-hydroxylase and is associated with abnormal adaptive responses to immobilization stress (2014), Exp. Neurol., 252, 63-74 .
[Cheng 2016] Cheng, W.; Ka, Y.W.; Chang, C.C. Dopamine beta-hydroxylase participate in the immunoendocrine responses of hypothermal stressed white shrimp, Litopenaeus vannamei (2016), Fish Shellfish Immunol., 59, 166-178 .
[Cheng 2017] Cheng, W.; Ka, Y.W.; Chang, C.C. Involvement of dopamine beta-hydroxylase in the neuroendocrine-immune regulatory network of white shrimp, Litopenaeus vannamei (2017), Fish Shellfish Immunol., 68, 92-101 .
[Punchaichira 2017] Punchaichira, T.J.; Dey, S.K.; Mukhopadhyay, A.; Kundu, S.; Thelma, B.K. Characterization of SNPs in the dopamine-beta-hydroxylase gene providing new insights into its structure-function relationship (2017), Neurogenetics, 18, 155-168 .
[Vendelboe 2016] Vendelboe, T.V.; Harris, P.; Zhao, Y.; Walter, T.S.; Harlos, K.; El Omari, K.; Christensen, H.E. The crystal structure of human dopamine beta-hydroxylase at 2.9 A resolution (2016), Sci. Adv., 2, e1500980 .